A KEGG ortholog group

Functional classification
- KEGG Orthology (KO) > Brite Hierarchies > Protein families: genetic information processing > Chromosome and associated proteins
- Chromosome and associated proteins > Eukaryotic type > Nucleosome assembly factors > HMG (high mobility group) proteins

The ortholog described above: high-mobility group nucleosome-binding domain-containing protein 1
KEGG ortholog K11299
Symbol: HMGN1

Genes in model organisms
- Homo sapiens (human): HMGN1
- Mus musculus (house mouse): Hmgn1
- Rattus norvegicus (rat): 120093100, 120093784, Hmgn1, Hmgn1l1
- Danio rerio (zebrafish): hmgn1b, hmgn1a

References
- Lim JH et al. Chromosomal protein HMGN1 modulates histone H3 phosphorylation. Mol Cell 15:573-84 (2004) doi:10.1016/j.molcel.2004.08.006
